Geranylgeraniol (cpd05990) in ModelSEED biochemistry

formula C20H34O, charge 0, mass 290.0; SMILES CC(C)=CCC/C(C)=C/CC/C(C)=C/CC/C(C)=C/CO; InChIKey OJISWRZIEWCUBN-QIRCYJPOSA-N

Synonyms: (2E,6E,10E)-3,7,11,15-tetramethylhexadeca-2,6,10,14-tetraen-1-ol; (2E,6E,10E)-geranylgeraniol; 2,6,10,14-Hexadecatetraen-1-ol, 3,7,11,15-tetramethyl-; gernaylgeraniol; tetraprenol; trans,trans,trans-geranylgeraniol

KEGG C09094; MetaCyc CPD-9087; ChEBI 46762

Formed in:
- H2O + Geranylgeranyl diphosphate => PPi + Geranylgeraniol (rxn14009, EC 3.1.7.5)
- H2O + (2E,6E,10E)-geranylgeranyl monophosphate => Phosphate + Geranylgeraniol (rxn56444)
Consumed in:
- NADPH + O2 + H+ + Geranylgeraniol => H2O + NADP + Plaunotol (rxn15986, EC 1.14.13.110)
- CTP + Geranylgeraniol <=> H+ + CDP + (2E,6E,10E)-geranylgeranyl monophosphate (rxn22004, EC 2.7.1.-)
- ATP + Geranylgeraniol <=> ADP + H+ + (2E,6E,10E)-geranylgeranyl monophosphate (rxn22779, EC 2.7.1.-)
- O2 + Geranylgeraniol + Reduced flavin <=> H2O + H+ + Flavin + Plaunotol (rxn40499, EC 1.14.14.146)
- O2 + 2 H+ + Geranylgeraniol + 2 Reduced-ferredoxins <=> H2O + 2 Oxidized-ferredoxins + (2E,6E,10E,14E)-2,6,10,14-tetramethylhexadeca-2,6,10,14-tetraene-1,16-diol (rxn44143)
- O2 + Geranylgeraniol + reduced [NADPH--hemoprotein reductase] <=> H2O + H+ + Plaunotol + oxidized [NADPH--hemoprotein reductase] (rxn49754)
- NADPH + O2 + H+ + Geranylgeraniol => H2O + NADP + (2E,6E,10E,14E)-2,6,10,14-tetramethylhexadeca-2,6,10,14-tetraene-1,16-diol (rxn51837)
- 2 NADPH + 2 O2 + H+ + Geranylgeraniol => 3 H2O + 2 NADP + (2E,6E,10E)-geranylgeranate (rxn52215)
- GTP + Geranylgeraniol <=> GDP + H+ + (2E,6E,10E)-geranylgeranyl monophosphate (rxn55468)
- UTP + Geranylgeraniol <=> UDP + H+ + (2E,6E,10E)-geranylgeranyl monophosphate (rxn55469)